# Parkinson disease - Homo sapiens (human)
KEGG pathway hsa05012
Organism: Homo sapiens (human) (Eukaryotes > Animals > Mammals > Primates)
Class: Human Diseases > Neurodegenerative disease

Parkinson disease (PD) is a progressive neurodegenerative movement disorder that results primarily from the death of dopaminergic (DA) neurons in the substantia nigra pars compacta (SNc). Both environmental factors and mutations in familial PD-linked genes such as SNCA, Parkin, DJ-1, PINK1 and LRRK2 are associated with PD pathogenesis. These pathogenic mutations and environmental factors are known to cause disease due to oxidative stress, intracellular Ca2+ homeostasis impairment, mitochondrial dysfunctions and altered protein handling compromising key roles of DA neuronal function and survival. The demise of DA neurons located in the SNc leads to a drop in the dopaminergic input to the striatum, which is hypothesized to impede movement by inducing hypo and hyper activity in striatal spiny projection neurons (SPNs) of the direct (dSPNs) and indirect (iSPNs) pathways in the basal ganglia, respectively.

[Interactions and regulation]
- UBA1/UBA7 binds RPS27A group (RPS27A, UBA52, UBB, UBC).
- PRKN has lost its interaction with UBE2L3/UBE2L6, the complex of PSMA8 group (PSMA8, PSMA1, PSMA2, PSMA3, PSMA4, PSMA5, PSMA6, PSMA7, PSMB1, PSMB2, PSMB3, PSMB4, PSMB5, PSMB6, PSMB7) + PSMD14 group (PSMD14, ADRM1, PSMC1, PSMC2, PSMC3, PSMC4, PSMC5, PSMC6, PSMD1, PSMD2, PSMD3, PSMD4, PSMD7, PSMD8, PSMD9, PSMD11, PSMD12, PSMD13, SEM1, PSMD6), SNCA, GPR37, SEPTIN5 and SNCAIP.
- UBE2L3/UBE2L6 binds RPS27A group.
- RPS27A group binds RPS27A group.
- SNCA inhibits the complex of PSMA8 group + PSMD14 group.
- SNCA inhibits HSPA5.
- HSPA5 inhibits ATF6, ERN1 and EIF2AK3.
- ATF6 induces expression of DDIT3.
- EIF2AK3 activates EIF2S1.
- EIF2S1 activates ATF4.
- ATF4 induces expression of DDIT3.
- ERN1 activates XBP1.
- Adenosine activates ADORA2A.
- ADORA2A activates GNAL/GNAS.
- GNAL/GNAS activates ADCY5.
- ADCY5 activates 3',5'-Cyclic AMP.
- 3',5'-Cyclic AMP activates PRKACA/PRKACB/PRKACG.
- Calcium cation activates CALML6 group (CALML6, CALML5, CALM1, CALM2, CALM3, CALML3, CALML4).
- CALML6 group activates CAMK2A group (CAMK2A, CAMK2B, CAMK2D, CAMK2G).
- CAMK2A group activates MAPT by phosphorylation.
- PRKN activates PLCG1.
- PLCG1 activates D-myo-Inositol 1,4,5-trisphosphate and Diacylglycerol.
- D-myo-Inositol 1,4,5-trisphosphate activates ITPR1/ITPR2/ITPR3.
- ITPR1/ITPR2/ITPR3 activates Calcium cation.
- PRKN has lost its interaction with MAOA/MAOB.
- SNCA has lost its interaction with TH.
- Dopamine has lost its interaction with DRD2 and DRD1.
- DRD2 has lost its interaction with GNAI1/GNAI2/GNAI3.
- GNAI1/GNAI2/GNAI3 has lost its interaction with ADCY5.
- DRD1 has lost its interaction with GNAL/GNAS.
- GNAL/GNAS has lost its interaction with ADCY5.
- ADCY5 has lost its interaction with 3',5'-Cyclic AMP.
- 3',5'-Cyclic AMP has lost its interaction with PRKACA/PRKACB/PRKACG.
- SNCA inhibits SLC18A1/SLC18A2.
- Rotenone inhibits NDUFA11 group (NDUFA11, NDUFS7, NDUFA1, NDUFA2, NDUFA3, COXFA4, NDUFA5, NDUFA6, NDUFA7, NDUFA8, NDUFA9, NDUFA10, NDUFAB1, NDUFB1, NDUFB2, NDUFB3, NDUFB4, NDUFB5, NDUFB6, NDUFB7, NDUFB8, NDUFB9, NDUFB10, NDUFC1, NDUFC2, NDUFS1, NDUFS2, NDUFS3, NDUFV1, NDUFS4, NDUFS5, NDUFS6, NDUFS8, NDUFV2, NDUFV3, NDUFA13, NDUFB11, NDUFA12, COXFA4L2, NDUFC2-KCTD14, MT-ND1, MT-ND2, MT-ND3, MT-ND4, MT-ND4L, MT-ND5, MT-ND6).
- Manganese inhibits SDHA group (SDHA, SDHB, SDHC, SDHD).
- 1-Methyl-4-phenylpyridinium inhibits NDUFA11 group.
- PINK1 inhibits NDUFA11 group.
- SNCA inhibits NDUFA11 group.
- Calcium cation activates PPIF group (PPIF, SLC25A4, SLC25A5, SLC25A6, VDAC1, VDAC2, VDAC3, SLC25A31).
- PPIF group activates CYCS.
- CYCS activates CASP9.
- CASP9 activates CASP3.
- TRAP1 inhibits CYCS.
- PINK1 has lost its interaction with HTRA2.
- HTRA2 inhibits CYCS.
- APAF1 activates CASP9.
- Maneb inhibits UQCR11 group (UQCR11, CYC1, UQCRQ, UQCR10, UQCRHL, UQCRB, UQCRC1, UQCRC2, UQCRFS1, UQCRH, MT-CYB).
- PINK1 has lost its interaction with PRKN.
- PRKN has lost its interaction with MFN1/MFN2.
- PARK7 has lost its interaction with BCL2L1.
- BCL2L1 has lost its interaction with BAX.
- BAX activates CYCS.
- PRKN has lost its interaction with BAX.
- SNCA inhibits KLC3 group (KLC3, KIF5A, KIF5B, KIF5C, KLC1, KLC2, KLC4).
- Paraquat indirectly activates Reactive oxygen species.
- Reactive oxygen species inhibits KEAP1 and TXN2/TXN.
- TXN2/TXN inhibits the complex of DAXX + MAP3K5.
- The complex of DAXX + MAP3K5 activates MAPK8/MAPK9/MAPK10.
- KEAP1 inhibits NFE2L2.
- NFE2L2 induces expression of TXN2/TXN.
- TUBA1B group (TUBA1B, TUBA3E, TUBA3D, TUBA8, TUBA4A, TUBA3C, TUBA1A, TUBAL3, TUBA1C) binds TUBB3 group (TUBB3, TUBB4A, TUBB4B, TUBB, TUBB8, TUBB2B, TUBB2A, TUBB1, TUBB6).
- DAXX has lost its interaction with PARK7 and TP53.
- PARK7 has lost its interaction with the complex of DAXX + MAP3K5, NFE2L2 and TP53.
- TP53 induces expression of DUSP1.

[Genes]
- NDUFC2-KCTD14 (100532726): NDUFC2-KCTD14 readthrough [K03968]
- PPIF (10105): peptidylprolyl isomerase F [K09565; EC 5.2.1.8]
- TRAP1 (10131): TNF receptor associated protein 1 [K09488]
- PSMD14 (10213): proteasome 26S subunit, non-ATPase 14 [K03030]
- TUBA1B (10376): tubulin alpha 1b [K07374]
- TUBB3 (10381): tubulin beta 3 class III [K07375]
- TUBB4A (10382): tubulin beta 4A class IVa [K07375]
- TUBB4B (10383): tubulin beta 4B class IVb [K07375]
- ATP5PD (10476): ATP synthase peripheral stalk subunit d [K02138]
- 107984365: cytochrome c oxidase subunit NDUFA4-like [K03948]
- UQCR11 (10975): ubiquinol-cytochrome c reductase, complex III subunit XI [K00420]
- ADRM1 (11047): ADRM1 26S proteasome ubiquitin receptor [K06691]
- ADCY5 (111): adenylate cyclase 5 [K08045; EC 4.6.1.1]
- TUBA3E (112714): tubulin alpha 3e [K07374]
- PARK7 (11315): Parkinsonism associated deglycase [K05687; EC 3.5.1.124]
- TUBA3D (113457): tubulin alpha 3d [K07374]
- UBE2J2 (118424): ubiquitin conjugating enzyme E2 J2 [K04554; EC 2.3.2.23]
- LRRK2 (120892): leucine rich repeat kinase 2 [K08844; EC 2.7.11.1]
- COX6B2 (125965): cytochrome c oxidase subunit 6B2 [K02267]
- NDUFA11 (126328): NADH:ubiquinone oxidoreductase subunit A11 [K03956]
- COX4I1 (1327): cytochrome c oxidase subunit 4I1 [K02263]
- COX5B (1329): cytochrome c oxidase subunit 5B [K02265]
- COX6A1 (1337): cytochrome c oxidase subunit 6A1 [K02266]
- COX6A2 (1339): cytochrome c oxidase subunit 6A2 [K02266]
- COX6B1 (1340): cytochrome c oxidase subunit 6B1 [K02267]
- COX6C (1345): cytochrome c oxidase subunit 6C [K02268]
- COX7A1 (1346): cytochrome c oxidase subunit 7A1 [K02270]
- COX7A2 (1347): cytochrome c oxidase subunit 7A2 [K02270]
- COX7B (1349): cytochrome c oxidase subunit 7B [K02271]
- ADORA2A (135): adenosine A2a receptor [K04266]
- COX7C (1350): cytochrome c oxidase subunit 7C [K02272]
- COX8A (1351): cytochrome c oxidase subunit 8A [K02273]
- PSMA8 (143471): proteasome 20S subunit alpha 8 [K02731; EC 3.4.25.1]
- KLC3 (147700): kinesin light chain 3 [K10407]
- CYC1 (1537): cytochrome c1 [K00413]
- DAXX (1616): death domain associated protein [K02308]
- CALML6 (163688): calmodulin like 6 [K02183]
- DDIT3 (1649): DNA damage inducible transcript 3 [K04452]
- COX7B2 (170712): cytochrome c oxidase subunit 7B2 [K02271]
- DRD1 (1812): dopamine receptor D1 [K04144]
- DRD2 (1813): dopamine receptor D2 [K04145]
- DUSP1 (1843): dual specificity phosphatase 1 [K21278; EC 3.1.3.16, 3.1.3.48]
- EIF2S1 (1965): eukaryotic translation initiation factor 2 subunit alpha [K03237]
- SLC39A11 (201266): solute carrier family 39 member 11 [K14717]
- TUBB (203068): tubulin beta class I [K07375]
- ERN1 (2081): endoplasmic reticulum to nucleus signaling 1 [K08852; EC 2.7.11.1, 3.1.26.-]
- SLC39A12 (221074): solute carrier family 39 member 12 [K14718]
- ATF6 (22926): activating transcription factor 6 [K09054]
- SLC39A14 (23516): solute carrier family 39 member 14 [K14720]
- SLC39A6 (25800): solute carrier family 39 member 6 [K14712]
- TXN2 (25828): thioredoxin 2 [K03671]
- TUBB8B (260334): tubulin beta 8B [K07375]
- UQCRQ (27089): ubiquinol-cytochrome c reductase complex III subunit VII [K00418]
- SLC39A1 (27173): solute carrier family 39 member 1 [K14709]
- HTRA2 (27429): HtrA serine peptidase 2 [K08669; EC 3.4.21.108]
- GNAI1 (2770): G protein subunit alpha i1 [K04630]
- GNAI2 (2771): G protein subunit alpha i2 [K04630]
- GNAI3 (2773): G protein subunit alpha i3 [K04630]
- GNAL (2774): G protein subunit alpha L [K04633]
- GNAS (2778): GNAS complex locus [K04632]
- SLC39A5 (283375): solute carrier family 39 member 5 [K14711]
- GPR37 (2861): G protein-coupled receptor 37 [K04243]
- SLC25A4 (291): solute carrier family 25 member 4 [K05863]
- SLC25A5 (292): solute carrier family 25 member 5 [K05863]
- SLC25A6 (293): solute carrier family 25 member 6 [K05863]
- UQCR10 (29796): ubiquinol-cytochrome c reductase, complex III subunit X [K00419]
- SLC39A3 (29985): solute carrier family 39 member 3 [K14709]
- SLC39A2 (29986): solute carrier family 39 member 2 [K14709]
- APAF1 (317): apoptotic peptidase activating factor 1 [K02084]
- HSPA5 (3309): heat shock protein family A (Hsp70) member 5 [K09490; EC 5.6.1.10]
- COX8C (341947): cytochrome c oxidase subunit 8C [K02273]
- TUBB8 (347688): tubulin beta 8 class VIII [K07375]
- TUBB2B (347733): tubulin beta 2B class IIb [K07375]
- ITPR1 (3708): inositol 1,4,5-trisphosphate receptor type 1 [K04958]
- ITPR2 (3709): inositol 1,4,5-trisphosphate receptor type 2 [K04959]
- ITPR3 (3710): inositol 1,4,5-trisphosphate receptor type 3 [K04960]
- NDUFS7 (374291): NADH:ubiquinone oxidoreductase core subunit S7 [K03940; EC 7.1.1.2]
- KIF5A (3798): kinesin family member 5A [K10396; EC 5.6.1.3]
- KIF5B (3799): kinesin family member 5B [K10396; EC 5.6.1.3]
- KIF5C (3800): kinesin family member 5C [K10396; EC 5.6.1.3]
- KLC1 (3831): kinesin light chain 1 [K10407]
- MAOA (4128): monoamine oxidase A [K00274; EC 1.4.3.4]
- MAOB (4129): monoamine oxidase B [K00274; EC 1.4.3.4]
- MAPT (4137): microtubule associated protein tau [K04380]
- MAP3K5 (4217): mitogen-activated protein kinase kinase kinase 5 [K04426; EC 2.7.11.25]
- UQCRHL (440567): ubiquinol-cytochrome c reductase hinge protein like [K00416]
- MT-ATP6 (4508): ATP synthase F0 subunit 6 [K02126]
- MT-ATP8 (4509): ATP synthase F0 subunit 8 [K02125]
- MT-CO1 (4512): cytochrome c oxidase subunit I [K02256; EC 7.1.1.9]
- MT-CO2 (4513): cytochrome c oxidase subunit II [K02261]
- MT-CO3 (4514): cytochrome c oxidase subunit III [K02262]
- MT-CYB (4519): cytochrome b [K00412]
- MT-ND1 (4535): NADH dehydrogenase subunit 1 [K03878; EC 7.1.1.2]
- MT-ND2 (4536): NADH dehydrogenase subunit 2 [K03879; EC 7.1.1.2]
- MT-ND3 (4537): NADH dehydrogenase subunit 3 [K03880; EC 7.1.1.2]
- MT-ND4 (4538): NADH dehydrogenase subunit 4 [K03881; EC 7.1.1.2]
- MT-ND4L (4539): NADH dehydrogenase subunit 4L [K03882; EC 7.1.1.2]
- MT-ND5 (4540): NADH dehydrogenase subunit 5 [K03883; EC 7.1.1.2]
- MT-ND6 (4541): NADH dehydrogenase subunit 6 [K03884; EC 7.1.1.2]
- ATF4 (468): activating transcription factor 4 [K04374]
- NDUFA1 (4694): NADH:ubiquinone oxidoreductase subunit A1 [K03945]
- NDUFA2 (4695): NADH:ubiquinone oxidoreductase subunit A2 [K03946]
- NDUFA3 (4696): NADH:ubiquinone oxidoreductase subunit A3 [K03947]
- COXFA4 (4697): cytochrome c oxidase associated subunit FA4 [K03948]
- NDUFA5 (4698): NADH:ubiquinone oxidoreductase subunit A5 [K03949]
- NDUFA6 (4700): NADH:ubiquinone oxidoreductase subunit A6 [K03950]
- NDUFA7 (4701): NADH:ubiquinone oxidoreductase subunit A7 [K03951]
- NDUFA8 (4702): NADH:ubiquinone oxidoreductase subunit A8 [K03952]
- NDUFA9 (4704): NADH:ubiquinone oxidoreductase subunit A9 [K03953]
- NDUFA10 (4705): NADH:ubiquinone oxidoreductase subunit A10 [K03954]
- NDUFAB1 (4706): NADH:ubiquinone oxidoreductase subunit AB1 [K03955]
- NDUFB1 (4707): NADH:ubiquinone oxidoreductase subunit B1 [K03957]
- NDUFB2 (4708): NADH:ubiquinone oxidoreductase subunit B2 [K03958]
- NDUFB3 (4709): NADH:ubiquinone oxidoreductase subunit B3 [K03959]
- NDUFB4 (4710): NADH:ubiquinone oxidoreductase subunit B4 [K03960]
- NDUFB5 (4711): NADH:ubiquinone oxidoreductase subunit B5 [K03961]
- NDUFB6 (4712): NADH:ubiquinone oxidoreductase subunit B6 [K03962]
- NDUFB7 (4713): NADH:ubiquinone oxidoreductase subunit B7 [K03963]
- NDUFB8 (4714): NADH:ubiquinone oxidoreductase subunit B8 [K03964]
- NDUFB9 (4715): NADH:ubiquinone oxidoreductase subunit B9 [K03965]
- NDUFB10 (4716): NADH:ubiquinone oxidoreductase subunit B10 [K03966]
- NDUFC1 (4717): NADH:ubiquinone oxidoreductase subunit C1 [K03967]
- NDUFC2 (4718): NADH:ubiquinone oxidoreductase subunit C2 [K03968]
- NDUFS1 (4719): NADH:ubiquinone oxidoreductase core subunit S1 [K03934; EC 7.1.1.2]
- NDUFS2 (4720): NADH:ubiquinone oxidoreductase core subunit S2 [K03935; EC 7.1.1.2]
- NDUFS3 (4722): NADH:ubiquinone oxidoreductase core subunit S3 [K03936; EC 7.1.1.2]
- NDUFV1 (4723): NADH:ubiquinone oxidoreductase core subunit V1 [K03942; EC 7.1.1.2]
- NDUFS4 (4724): NADH:ubiquinone oxidoreductase subunit S4 [K03937]
- NDUFS5 (4725): NADH:ubiquinone oxidoreductase subunit S5 [K03938]
- NDUFS6 (4726): NADH:ubiquinone oxidoreductase subunit S6 [K03939]
- NDUFS8 (4728): NADH:ubiquinone oxidoreductase core subunit S8 [K03941; EC 7.1.1.2]
- NDUFV2 (4729): NADH:ubiquinone oxidoreductase core subunit V2 [K03943; EC 7.1.1.2]
- NDUFV3 (4731): NADH:ubiquinone oxidoreductase subunit V3 [K03944]
- NFE2L2 (4780): NFE2 like bZIP transcription factor 2 [K05638]
- SLC11A2 (4891): solute carrier family 11 member 2 [K21398]
- ATP5F1A (498): ATP synthase F1 subunit alpha [K02132]
- ATP5F1B (506): ATP synthase F1 subunit beta [K02133; EC 7.1.2.2]
- PRKN (5071): parkin RBR E3 ubiquitin protein ligase [K04556; EC 2.3.2.31]
- ATP5F1C (509): ATP synthase F1 subunit gamma [K02136]
- NDUFA13 (51079): NADH:ubiquinone oxidoreductase subunit A13 [K11353]
- ATP5F1D (513): ATP synthase F1 subunit delta [K02134]
- ATP5F1E (514): ATP synthase F1 subunit epsilon [K02135]
- UBE2J1 (51465): ubiquitin conjugating enzyme E2 J1 [K10578; EC 2.3.2.23]
- ATP5PB (515): ATP synthase peripheral stalk-membrane subunit b [K02127]
- ATP5MC1 (516): ATP synthase membrane subunit c locus 1 [K02128]
- ATP5MC2 (517): ATP synthase membrane subunit c locus 2 [K02128]
- ATP5MC3 (518): ATP synthase membrane subunit c locus 3 [K02128]
- CALML5 (51806): calmodulin like 5 [K02183]
- TUBA8 (51807): tubulin alpha 8 [K07374]
- ATP5PF (522): ATP synthase peripheral stalk subunit F6 [K02131]
- PLCG1 (5335): phospholipase C gamma 1 [K01116; EC 3.1.4.11]
- ATP5PO (539): ATP synthase peripheral stalk subunit OSCP [K02137]
- SEPTIN5 (5413): septin 5 [K04557]
- CYCS (54205): cytochrome c, somatic [K08738]
- NDUFB11 (54539): NADH:ubiquinone oxidoreductase subunit B11 [K11351]
- SLC39A9 (55334): solute carrier family 39 member 9 [K14715]
- SLC39A4 (55630): solute carrier family 39 member 4 [K14710]
- PRKACA (5566): protein kinase cAMP-activated catalytic subunit alpha [K04345; EC 2.7.11.11]
- MFN1 (55669): mitofusin 1 [K21356; EC 3.6.5.-]
- PRKACB (5567): protein kinase cAMP-activated catalytic subunit beta [K04345; EC 2.7.11.11]
- PRKACG (5568): protein kinase cAMP-activated catalytic subunit gamma [K04345; EC 2.7.11.11]
- NDUFA12 (55967): NADH:ubiquinone oxidoreductase subunit A12 [K11352]
- MAPK8 (5599): mitogen-activated protein kinase 8 [K04440; EC 2.7.11.24]
- MAPK9 (5601): mitogen-activated protein kinase 9 [K04440; EC 2.7.11.24]
- MAPK10 (5602): mitogen-activated protein kinase 10 [K04440; EC 2.7.11.24]
- PSMA1 (5682): proteasome 20S subunit alpha 1 [K02725; EC 3.4.25.1]
- PSMA2 (5683): proteasome 20S subunit alpha 2 [K02726; EC 3.4.25.1]
- PSMA3 (5684): proteasome 20S subunit alpha 3 [K02727; EC 3.4.25.1]
- PSMA4 (5685): proteasome 20S subunit alpha 4 [K02728; EC 3.4.25.1]
- PSMA5 (5686): proteasome 20S subunit alpha 5 [K02729; EC 3.4.25.1]
- PSMA6 (5687): proteasome 20S subunit alpha 6 [K02730; EC 3.4.25.1]
- PSMA7 (5688): proteasome 20S subunit alpha 7 [K02731; EC 3.4.25.1]
- PSMB1 (5689): proteasome 20S subunit beta 1 [K02732; EC 3.4.25.1]
- PSMB2 (5690): proteasome 20S subunit beta 2 [K02734; EC 3.4.25.1]
- COXFA4L2 (56901): cytochrome c oxidase hypoxia associated subunit FA4L2 [K03948]
- PSMB3 (5691): proteasome 20S subunit beta 3 [K02735; EC 3.4.25.1]
- PSMB4 (5692): proteasome 20S subunit beta 4 [K02736; EC 3.4.25.1]
- PSMB5 (5693): proteasome 20S subunit beta 5 [K02737; EC 3.4.25.1]
- PSMB6 (5694): proteasome 20S subunit beta 6 [K02738; EC 3.4.25.1]
- PSMB7 (5695): proteasome 20S subunit beta 7 [K02739; EC 3.4.25.1]
- PSMC1 (5700): proteasome 26S subunit, ATPase 1 [K03062]
- PSMC2 (5701): proteasome 26S subunit, ATPase 2 [K03061]
- PSMC3 (5702): proteasome 26S subunit, ATPase 3 [K03065]
- PSMC4 (5704): proteasome 26S subunit, ATPase 4 [K03063]
- PSMC5 (5705): proteasome 26S subunit, ATPase 5 [K03066]
- PSMC6 (5706): proteasome 26S subunit, ATPase 6 [K03064]
- PSMD1 (5707): proteasome 26S subunit, non-ATPase 1 [K03032]
- PSMD2 (5708): proteasome 26S subunit ubiquitin receptor, non-ATPase 2 [K03028]
- PSMD3 (5709): proteasome 26S subunit, non-ATPase 3 [K03033]
- PSMD4 (5710): proteasome 26S subunit ubiquitin receptor, non-ATPase 4 [K03029]
- PSMD7 (5713): proteasome 26S subunit, non-ATPase 7 [K03038]
- PSMD8 (5714): proteasome 26S subunit, non-ATPase 8 [K03031]
- PSMD9 (5715): proteasome 26S subunit, non-ATPase 9 [K06693]
- PSMD11 (5717): proteasome 26S subunit, non-ATPase 11 [K03036]
- PSMD12 (5718): proteasome 26S subunit, non-ATPase 12 [K03035]
- SLC39A10 (57181): solute carrier family 39 member 10 [K14716]
- PSMD13 (5719): proteasome 26S subunit, non-ATPase 13 [K03039]
- BAX (581): BCL2 associated X, apoptosis regulator [K02159]
- BCL2L1 (598): BCL2 like 1 [K04570]
- RPS27A (6233): ribosomal protein S27a [K02977]
- RYR3 (6263): ryanodine receptor 3 [K04963]
- SDHA (6389): succinate dehydrogenase complex flavoprotein subunit A [K00234; EC 1.3.5.1]
- SDHB (6390): succinate dehydrogenase complex iron sulfur subunit B [K00235; EC 1.3.5.1]
- SDHC (6391): succinate dehydrogenase complex subunit C [K00236]
- SDHD (6392): succinate dehydrogenase complex subunit D [K00237]
- SLC39A8 (64116): solute carrier family 39 member 8 [K14714]
- KLC2 (64837): kinesin light chain 2 [K10407]
- PINK1 (65018): PTEN induced kinase 1 [K05688; EC 2.7.11.1]
- SLC6A3 (6531): solute carrier family 6 member 3 [K05036]
- SLC18A1 (6570): solute carrier family 18 member A1 [K08155]
- SLC18A2 (6571): solute carrier family 18 member A2 [K08155]
- SNCA (6622): synuclein alpha [K04528]
- SOD1 (6647): superoxide dismutase 1 [K04565; EC 1.15.1.1]
- TH (7054): tyrosine hydroxylase [K00501; EC 1.14.16.2]
- TP53 (7157): tumor protein p53 [K04451]
- TUBA4A (7277): tubulin alpha 4a [K07374]
- TUBA3C (7278): tubulin alpha 3c [K07374]
- TUBB2A (7280): tubulin beta 2A class IIa [K07375]
- TXN (7295): thioredoxin [K03671]
- UBA52 (7311): ubiquitin A-52 residue ribosomal protein fusion product 1 [K02927]
- UBB (7314): ubiquitin B [K08770]
- UBC (7316): ubiquitin C [K08770]
- UBA1 (7317): ubiquitin like modifier activating enzyme 1 [K03178; EC 6.2.1.45]
- UBA7 (7318): ubiquitin like modifier activating enzyme 7 [K10698; EC 6.2.1.45]
- UBE2G1 (7326): ubiquitin conjugating enzyme E2 G1 [K10575; EC 2.3.2.23]
- UBE2G2 (7327): ubiquitin conjugating enzyme E2 G2 [K04555; EC 2.3.2.23]
- UBE2L3 (7332): ubiquitin conjugating enzyme E2 L3 [K04552; EC 2.3.2.23]
- UCHL1 (7345): ubiquitin C-terminal hydrolase L1 [K05611; EC 3.4.19.12]
- UQCRB (7381): ubiquinol-cytochrome c reductase binding protein [K00417]
- UQCRC1 (7384): ubiquinol-cytochrome c reductase core protein 1 [K00414]
- UQCRC2 (7385): ubiquinol-cytochrome c reductase core protein 2 [K00415]
- UQCRFS1 (7386): ubiquinol-cytochrome c reductase, Rieske iron-sulfur polypeptide 1 [K00411; EC 7.1.1.8]
- UQCRH (7388): ubiquinol-cytochrome c reductase hinge protein [K00416]
- VDAC1 (7416): voltage dependent anion channel 1 [K05862]
- VDAC2 (7417): voltage dependent anion channel 2 [K15040]
- VDAC3 (7419): voltage dependent anion channel 3 [K15041]
- XBP1 (7494): X-box binding protein 1 [K09027]
- TUBA1A (7846): tubulin alpha 1a [K07374]
- SLC39A7 (7922): solute carrier family 39 member 7 [K14713]
- SEM1 (7979): SEM1 26S proteasome subunit [K10881]
- TUBAL3 (79861): tubulin alpha like 3 [K07374]
- TUBA4B (80086): tubulin alpha 4b [K07374]
- CALM1 (801): calmodulin 1 [K02183]
- CALM2 (805): calmodulin 2 [K02183]
- CALM3 (808): calmodulin 3 [K02183]
- CALML3 (810): calmodulin like 3 [K02183]
- TUBB1 (81027): tubulin beta 1 class VI [K07375]
- CAMK2A (815): calcium/calmodulin dependent protein kinase II alpha [K04515; EC 2.7.11.17]
- CAMK2B (816): calcium/calmodulin dependent protein kinase II beta [K04515; EC 2.7.11.17]
- CAMK2D (817): calcium/calmodulin dependent protein kinase II delta [K04515; EC 2.7.11.17]
- CAMK2G (818): calcium/calmodulin dependent protein kinase II gamma [K04515; EC 2.7.11.17]
- SLC25A31 (83447): solute carrier family 25 member 31 [K05863]
- CASP3 (836): caspase 3 [K02187; EC 3.4.22.56]
- CASP9 (842): caspase 9 [K04399; EC 3.4.22.62]
- TUBB6 (84617): tubulin beta 6 class V [K07375]
- COX4I2 (84701): cytochrome c oxidase subunit 4I2 [K02263]
- TUBA1C (84790): tubulin alpha 1c [K07374]
- KLC4 (89953): kinesin light chain 4 [K10407]
- MCU (90550): mitochondrial calcium uniporter [K20858]
- SLC39A13 (91252): solute carrier family 39 member 13 [K14719]
- COX7A2L (9167): cytochrome c oxidase subunit 7A2 like [K02270]
- CALML4 (91860): calmodulin like 4 [K02183]
- UBE2L6 (9246): ubiquitin conjugating enzyme E2 L6 [K04553; EC 2.3.2.23]
- COX5A (9377): cytochrome c oxidase subunit 5A [K02264]
- EIF2AK3 (9451): eukaryotic translation initiation factor 2 alpha kinase 3 [K08860; EC 2.7.11.1]
- SNCAIP (9627): synuclein alpha interacting protein [K04558]
- KEAP1 (9817): kelch like ECH associated protein 1 [K10456]
- PSMD6 (9861): proteasome 26S subunit, non-ATPase 6 [K03037]
- MFN2 (9927): mitofusin 2 [K06030; EC 3.6.5.-]

[Compounds on the reference map, across all species]
ATP; Oxygen; ADP; Orthophosphate; Diphosphate; AMP; Hydrogen peroxide; Manganese; Calcium cation; L-Tyrosine; Diacylglycerol; Adenosine; 3,4-Dihydroxy-L-phenylalanine; 3',5'-Cyclic AMP; Superoxide; D-myo-Inositol 1,4,5-trisphosphate; Dopamine; 3,4-Dihydroxyphenylacetaldehyde; 1-Methyl-4-phenyl-1,2,3,6-tetrahydropyridine; Rotenone; 1-Methyl-4-phenylpyridinium; Paraquat; Maneb; Hydroxyl radical; Dopamine quinone; Reactive oxygen species

[Network elements]
- Mutation-inactivated PRKN to Parkin-mediated ubiquitination (N01020): UBCH7/8 // PRKN* // alphaSp22
- Mutation-inactivated PRKN to Parkin-mediated ubiquitination (N01022): UBCH7/8 // PRKN* // PAELR
- Mutation-inactivated PRKN to Parkin-mediated ubiquitination (N01024): UBCH7/8 // PRKN* // CDCREL1
- Mutation-inactivated PRKN to Parkin-mediated ubiquitination (N01026): UBCH7/8 // PRKN* // SYPH1
- Mutation-inactivated UCHL1 to UCHL1-mediated hydrolysis (N01028): UB(chain) // UCHL1* // UB(free)
- Mutation-caused aberrant SNCA to 26S proteasome-mediated protein degradation (N01030): SNCA* -| 26S
- Mutation-caused aberrant SNCA to VGCC-Ca2+ -apoptotic pathway (N01031): Ca2+(extracellular) -- SNCA* -> Ca2+ -- MCU -> Ca2+(mito) -- MPTP -> CYCS == APAF1 -> CASP9 -> CASP3
- Mutation-inactivated PRKN to mGluR1 signaling pathway (N01032): PRKN* -> PLCG1 -> IP3 -> ITPR -> Ca2+
- Mutation-caused aberrant SNCA to ATF6-mediated transcription (N01033): SNCA* -| BIP -| ATF6 => DDIT3
- Mutation-caused aberrant SNCA to IRE1a-XBP1 signaling pathway (N01034): SNCA* -| BIP -| ERN1 -> XBP1
- Mutation-caused aberrant SNCA to PERK-ATF4 signaling pathway (N01035): SNCA* -| BIP -| EIF2AK3 -> EIF2S1 -> ATF4 => DDIT3
- Mutation-caused aberrant SNCA to L-DOPA generation (N01037): SNCA* // TH -> L-Dopa
- Mutation-inactivated PRKN to DOPAL generation (N01039): PRKN* // MAO -> DOPAL
- Mutation-caused aberrant SNCA to transport of dopamine (N01041): SNCA* -| VMAT2
- Mutation-caused aberrant SNCA to electron transfer in Complex I (N01042): SNCA* -| CxI -> Q
- Mutation-inactivated PINK1 to electron transfer in Complex I (N01043): PINK1* -| CxI -> Q
- MPP+ to electron transfer in Complex I (N01044): MPP+ -| CxI -> Q
- Rotenone to electron transfer in Complex I (N01045): Rotenone -| CxI -> Q
- Maneb to electron transfer in Complex III (N01046): Maneb -| CxIII -> CytC
- Mutation-activated LRRK2 to intrinsic apoptotic pathway (N01047): LRRK2* -> CYCS == APAF1 -> CASP9 -> CASP3
- Mutation-inactivated PINK1 to intrinsic apoptotic pathway (N01048): PINK1* // (HTRA2,TRAP1) // CYCS == APAF1 -> CASP9 -> CASP3
- Mutation-inactivated PRKN to intrinsic apoptotic pathway (N01049): PRKN* // BAX -> CYCS == APAF1 -> CASP9 -> CASP3
- Mutation-inactivated PINK1 to intrinsic apoptotic pathway (N01050): PINK1* // PRKN // BAX -> CYCS == APAF1 -> CASP9 -> CASP3
- Mutation-inactivated DJ1 to intrinsic apoptotic pathway (N01051): DJ1* // BCL2L1 // BAX
- Mutation-inactivated PINK1 to PINK1-Parkin-mediated MFN2 degradation (N01053): PINK1* // PRKN // MFN1/2
- Mutation-inactivated PRKN to PINK1-Parkin-mediated MFN2 degradation (N01054): PRKN* // MFN1/2
- Mutation-caused aberrant SNCA to anterograde axonal transport (N01055): SNCA* -| (KIF5+KLC) // (TUBA+TUBB)
- Mutation-inactivated DJ1 to FAS-JNK signaling patwhay (N01057): DJ1* // (DAXX+ASK1) -> JNK
- Mutation-inactivated DJ1 to to p53-mediated transcription (N01058): DJ1* // TP53 => DUSP1
- Mutation-inactivated DJ1 to KEAP1-NRF2 signaling pathway (N01059): DJ1* // NRF2 // TRX1
- Manganese to electron transfer in Complex II (N01402): Mn2+ -| CxII -> QH2
- Paraquat to FAS-JNK signaling pathway (N01417): PQ -> ROS -| TRX1 -| ASK1 -> JNK

[Diseases]
- Parkinson disease (H00057)

[Drugs]
- Levodopa (JP18/USP/INN); Pergolide mesylate (USP); Pramipexole dihydrochloride (USP); Bromocriptine mesylate (USP); Ropinirole hydrochloride (JAN/USP); Cabergoline (JP18/USP/INN); Talipexole hydrochloride (JAN); Apomorphine hydrochloride (USP); Bromocriptine (USAN/INN); Istradefylline (JAN/USAN/INN); Pramipexole (USAN/INN); Rotigotine (JAN/USAN/INN); Sarizotan hydrochloride (USAN); Apomorphine (BAN); Pergolide (INN); Ropinirole (USAN/INN); Ioflupane I 123 (USAN); Prasinezumab (USAN/INN); Cinpanemab (USAN); Minzasolmin (USAN/INN); Indenebart (USAN/INN)

[Related pathways]
- Oxidative phosphorylation; Tyrosine metabolism; Proteasome; Calcium signaling pathway; Ubiquitin mediated proteolysis; Mitophagy - animal; Protein processing in endoplasmic reticulum; Apoptosis; Dopaminergic synapse

[References]
- Abou-Sleiman PM et al. Expanding insights of mitochondrial dysfunction in Parkinson's disease. Nat Rev Neurosci 7:207-19 (2006) doi:10.1038/nrn1868
- Lim KL and Lim TM. Molecular mechanisms of neurodegeneration in Parkinson's disease: clues from Mendelian syndromes. IUBMB Life 55:315-22 (2003) doi:10.1080/1521654031000153030
- Bobela W et al. Alphalpha-Synuclein as a Mediator in the Interplay between Aging and Parkinson's Disease. Biomolecules 5:2675-700 (2015) doi:10.3390/biom5042675
- Eriksen JL et al. Molecular pathogenesis of Parkinson disease. Arch Neurol 62:353-7 (2005) doi:10.1001/archneur.62.3.353
- Olanow CW and McNaught KS. Ubiquitin-proteasome system and Parkinson's disease. Mov Disord 21:1806-23 (2006) doi:10.1002/mds.21013
- Lim KL and Tan JM. Role of the ubiquitin proteasome system in Parkinson's disease. BMC Biochem 8 Suppl 1:S13 (2007) doi:10.1186/1471-2091-8-S1-S13
- Maiti P et al. Current understanding of the molecular mechanisms in Parkinson's disease: Targets for potential treatments. Transl Neurodegener 6:28 (2017) doi:10.1186/s40035-017-0099-z
- Dev KK et al. Part I: parkin-associated proteins and Parkinson's disease. Neuropharmacology 45:1-13 (2003) doi:10.1016/s0028-3908(02)00337-4
- Obeso JA et al. Missing pieces in the Parkinson's disease puzzle. Nat Med 16:653-61 (2010) doi:10.1038/nm.2165
- Cali T et al. Calcium signaling in Parkinson's disease. Cell Tissue Res 357:439-54 (2014) doi:10.1007/s00441-014-1866-0
- Bezprozvanny I. Calcium signaling and neurodegenerative diseases. Trends Mol Med 15:89-100 (2009) doi:10.1016/j.molmed.2009.01.001
- Zaichick SV et al. The role of Ca(2+) signaling in Parkinson's disease. Dis Model Mech 10:519-535 (2017) doi:10.1242/dmm.028738
- Ludtmann MHR and Abramov AY. Mitochondrial calcium imbalance in Parkinson's disease. Neurosci Lett 663:86-90 (2018) doi:10.1016/j.neulet.2017.08.044
- Sandebring A et al. Parkin deficiency disrupts calcium homeostasis by modulating phospholipase C signalling. FEBS J 276:5041-52 (2009) doi:10.1111/j.1742-4658.2009.07201.x
- Mercado G et al. An ERcentric view of Parkinson's disease. Trends Mol Med 19:165-75 (2013) doi:10.1016/j.molmed.2012.12.005
- Mercado G et al. ER stress and Parkinson's disease: Pathological inputs that converge into the secretory pathway. Brain Res 1648:626-632 (2016) doi:10.1016/j.brainres.2016.04.042
- Tsujii S et al. Modulation of endoplasmic reticulum stress in Parkinson's disease. Eur J Pharmacol 765:154-6 (2015) doi:10.1016/j.ejphar.2015.08.033
- Shah A et al. Oxyresveratrol exerts ATF4- and Grp78-mediated neuroprotection against endoplasmic reticulum stress in experimental Parkinson's disease. Nutr Neurosci 1-16 (2019) doi:10.1080/1028415X.2019.1613764
- Segura-Aguilar J et al. Protective and toxic roles of dopamine in Parkinson's disease. J Neurochem 129:898-915 (2014) doi:10.1111/jnc.12686
- Jesko H et al. The interplay between parkin and alpha-synuclein; possible implications for the pathogenesis of Parkinson's disease. Acta Neurobiol Exp (Wars) 79:276-289 (2019)
- Perez RG and Hastings TG. Could a loss of alpha-synuclein function put dopaminergic neurons at risk? J Neurochem 89:1318-24 (2004) doi:10.1111/j.1471-4159.2004.02423.x
- Segura-Aguilar J. A new mechanism for protection of dopaminergic neurons mediated by astrocytes. Neural Regen Res 10:1225-7 (2015) doi:10.4103/1673-5374.162750
- Bose A and Beal MF. Mitochondrial dysfunction in Parkinson's disease. J Neurochem 139 Suppl 1:216-231 (2016) doi:10.1111/jnc.13731
- Cieri D et al. Emerging (and converging) pathways in Parkinson's disease: keeping mitochondrial wellness. Biochem Biophys Res Commun 483:1020-1030 (2017) doi:10.1016/j.bbrc.2016.08.153
- Mack JM et al. Melatoninergic System in Parkinson's Disease: From Neuroprotection to the Management of Motor and Nonmotor Symptoms. Oxid Med Cell Longev 2016:3472032 (2016) doi:10.1155/2016/3472032
- Cali T et al. Mitochondria, calcium, and endoplasmic reticulum stress in Parkinson's disease. Biofactors 37:228-40 (2011) doi:10.1002/biof.159
- Gaki GS and Papavassiliou AG. Oxidative stress-induced signaling pathways implicated in the pathogenesis of Parkinson's disease. Neuromolecular Med 16:217-30 (2014) doi:10.1007/s12017-014-8294-x
- Franco-Iborra S et al. The Parkinson Disease Mitochondrial Hypothesis: Where Are We at? Neuroscientist 22:266-77 (2016) doi:10.1177/1073858415574600
- de Vries RL and Przedborski S. Mitophagy and Parkinson's disease: be eaten to stay healthy. Mol Cell Neurosci 55:37-43 (2013) doi:10.1016/j.mcn.2012.07.008
- Deas E et al. Mitophagy and Parkinson's disease: the PINK1-parkin link. Biochim Biophys Acta 1813:623-33 (2011) doi:10.1016/j.bbamcr.2010.08.007
- Pickrell AM and Youle RJ. The roles of PINK1, parkin, and mitochondrial fidelity in Parkinson's disease. Neuron 85:257-73 (2015) doi:10.1016/j.neuron.2014.12.007
- Truban D et al. PINK1, Parkin, and Mitochondrial Quality Control: What can we Learn about Parkinson's Disease Pathobiology? J Parkinsons Dis 7:13-29 (2017) doi:10.3233/JPD-160989
- Biosa A et al. Recent findings on the physiological function of DJ-1: Beyond Parkinson's disease. Neurobiol Dis 108:65-72 (2017) doi:10.1016/j.nbd.2017.08.005
- Oh SE and Mouradian MM. Regulation of Signal Transduction by DJ-1. Adv Exp Med Biol 1037:97-131 (2017) doi:10.1007/978-981-10-6583-5_8
- Dolgacheva LP et al. Role of DJ-1 in the mechanism of pathogenesis of Parkinson's disease. J Bioenerg Biomembr 51:175-188 (2019) doi:10.1007/s10863-019-09798-4
- Melo TQ et al. Alpha-Synuclein Toxicity on Protein Quality Control, Mitochondria and Endoplasmic Reticulum. Neurochem Res 43:2212-2223 (2018) doi:10.1007/s11064-018-2673-x
- Zhai S et al. Dopaminergic modulation of striatal function and Parkinson's disease. J Neural Transm (Vienna) 126:411-422 (2019) doi:10.1007/s00702-019-01997-y
- Parker JG et al. Diametric neural ensemble dynamics in parkinsonian and dyskinetic states. Nature 557:177-182 (2018) doi:10.1038/s41586-018-0090-6
